Aluminum Chloride
Chelon saliens, Comparative Toxicogenomics Database, MeSH D000077410

Aluminum Chloride results in decreased activity of protein:
- POR (PMID 17994580)

Interactions in context:
- Edetic Acid inhibits the reaction [Aluminum Chloride results in decreased activity of POR protein] (PMID 17994580)
